Drug: Nitric oxide (JAN/USAN)
KEGG drug D00074
Also called: INOmax (TN); Ulspira (TN)

## Properties
  Formula: NO
  Exact mass: 29.9980
  Mol weight: 30.01

## Efficacy
  Vasodilator (pulmonary)

## Diseases
  Pulmonary hypertension

## Classification
  Anatomical Therapeutic Chemical (ATC) classification > R RESPIRATORY SYSTEM > R07 OTHER RESPIRATORY SYSTEM PRODUCTS > R07A OTHER RESPIRATORY SYSTEM PRODUCTS > R07AX Other respiratory system products > R07AX01 Nitric oxide
  Therapeutic category of drugs in Japan > 2  Agents affecting individual organs > 21  Cardiovascular agents > 219  Miscellaneous > 2190  Miscellaneous
  New drug approvals in the USA [br08319.html] > New molecular entities and new therapeutic biological products
  New drug approvals in Europe [br08329.html] > European public assessment reports (EPAR) authorised medicine
  New drug approvals in Japan [br08318.html] > Drugs with new active ingredients
  New drug approvals in the USA, Europe and Japan [br08328.html] > Approval dates by FDA, EMA and PMDA

## Comment
  Same as: C00533
  Therapeutic category: 2190
  ATC code: R07AX01
  Product: D00074<JP/US>

## Cross-references
  CAS: 10102-43-9
  PubChem: 7847142
  LigandBox: D00074
  NIKKAJI: J161.349I
